KEGG pathway map of the diterpenoid biosynthesis pathway (map 00904)
Metabolic Pathway Assignment of Plant Genes based on Phylogenetic Profiling–A Feasibility Study. Sandra Weißenborn, et al. Front Plant Sci. 2017;8:1831. PMC5664361, F3

KEGG pathway map of the diterpenoid biosynthesis pathway (map 00904). All enzymes performing the steps of the linear main pathway (highlighted green) were found present in at least 19 plant species. By contrast, the orange-highlighted pathway branches were found present in only one or two species each, and the dark-red highlighted branch was found present in 13 species. Permission to reproduce this pathway map image was kindly granted by the KEGG curators.
